Text mining of the figure suggests these Homo sapiens genes: LRP6, CDC42, RAC1, G3BP1, NFATC4, MAVS, RUNX2
Text mining of the figure suggests these Mus musculus genes: Lrp6, Cdc42, Rac1, G3bp1, Nfatc4, Mavs, Runx2

Caption: Arteriosclerotic G3BP1/RIG-I signaling in aortic VSM, a working model. We () and others () previously identified that LRP6 expression in VSM restrains noncanonical Wnt signals that (a) promote phenotype modulation and neointima formation and (b) enhance arteriosclerotic mineralization. We demonstrated that protein Arg methylation is profoundly altered with LRP6 deficiency and have identified G3BP1 as a key MMA target that is negatively regulated by LRP6. We further show that RIG-I, also known as Ddx58, functionally and physically interacts with G3BP1 to enhance G3BP1 Arg methylation and the noncanonical Wnt/NFAT pathway. This is mediated in part via NFATc4 nuclear translocation and association with osteogenic genomic targets such as the OPN and TNAP promoters. The mechanisms whereby nuclear Runx2 transactivation is enhanced by the G3BP1/cRIG-I cascade have yet to be determined (indicated by the ?). Not shown are the contributions of nuclear USF1 and Sp1 recently identified as also held in check by VSM LRP6 signaling (, ). See text for details.
Paper: A GTPase-activating protein–binding protein (G3BP1)/antiviral protein relay conveys arteriosclerotic Wnt signals in aortic smooth muscle cells. Bindu Ramachandran, et al. J Biol Chem. 2018 May 25;293(21):7942-7968. PMC5971440, F15
Pathway figure: Arteriosclerotic G3BP1/RIG-I signaling in aortic VSM, a working model
